MNXR131512: acyl-CoA hydrolase

Reaction: 4-chlorobenzoate (MNXM1459) + H(+) (MNXM1) + CoA (MNXM727276) = 4-chlorobenzoyl-CoA (MNXM727349) + H2O (WATER)
Mass and charge balanced.
Compounds:
- 4-chlorobenzoate (MNXM1459; chebi:17861), C7H4ClO2, charge -1, SMILES O=C([O-])C1=CC=C(Cl)C=C1
- H(+) (MNXM1; mnx:PROTON), H, charge 1, SMILES [H+]
- CoA (MNXM727276; chebi:57287), C21H32N7O16P3S, charge -4, SMILES CC(C)(COP(=O)([O-])OP(=O)([O-])OC[C@H]1O[C@@H](N2C=NC3=C2N=CN=C3N)[C@H](O)[C@@H]1OP(=O)([O-])[O-])[C@@H](O)C(=O)NCCC(=O)NCCS
- 4-chlorobenzoyl-CoA (MNXM727349; chebi:57354), C28H35ClN7O17P3S, charge -4, SMILES CC(C)(COP(=O)([O-])OP(=O)([O-])OC[C@H]1O[C@@H](N2C=NC3=C2N=CN=C3N)[C@H](O)[C@@H]1OP(=O)([O-])[O-])[C@@H](O)C(=O)NCCC(=O)NCCSC(=O)C1=CC=C(Cl)C=C1
- H2O (WATER; mnx:WATER), H2O, charge 0, SMILES [H]O[H]
EC numbers: 3.1.2; 3.1.2.20 (acyl-CoA hydrolase); 3.1.2.23 (4-hydroxybenzoyl-CoA thioesterase)

The same reaction in each source database:
- SABIO-RK 12806: H2O + 4-Chlorobenzoyl-CoA = Coenzyme A + 4-Chlorobenzoate
